Reaction: H2O + Methyl 2-phenylacetate <-> Methanol + Phenylacetic acid (SABIO-RK)

Escherichia coli: penicillin amidase (EC 3.5.1.11), pac (P06875). Source: The role of hydrophobic active-site residues in substrate specificity and acyl transfer activity of penicillin acylase (PMID 11985586).
  H2O + Methyl 2-phenylacetate => Methanol + Phenylacetic acid; recombinant; pH 7, 30 °C; kcat 190 s^-1, Km(Methyl 2-phenylacetate) 0.00016 M, kcat/Km(Methyl 2-phenylacetate) 1.187e+06 M^-1 s^-1
  H2O + Methyl 2-phenylacetate => Methanol + Phenylacetic acid